# hypothetical protein (PA4069)

Organism: Pseudomonas aeruginosa PAO1
Location: Cytoplasmic
General function: extracellular polysaccharide biosynthetic process
Specific function: dTDP-4-dehydrorhamnose reductase activity

## Gene Ontology
Function: dTDP-4-dehydrorhamnose reductase activity
Process: extracellular polysaccharide biosynthetic process